Candidate Homo sapiens genes, from OCR of the figure and alias matching: IFNAR1, IFNAR2, JAK1, TYK2, STAT1, STAT2, MX1, TLR3, TLR8, TLR7, IRF3, IRF1, IRF2, ATF2, PRD
Candidate Mus musculus genes, from OCR of the figure and alias matching: Ifna, Ifnar1, Jak1, Tyk2, Stat1, Stat2, Mx1, Tlr3, Tlr8, Tlr7, Irf3, Irf1, Irf2

Caption: Tyk2 and Jak1 are reciprocal IFN receptor-associated molecules, mediating the downstream signal to induce ISGs to resist against viral infection (modified from ref. , Fig. 5.3).
Paper: Reduced Tyk2 gene expression in β-cells due to natural mutation determines susceptibility to virus-induced diabetes. Kenichi Izumi, et al. Nat Commun. 2015 Apr 7;6:6748. PMC4396380, F1
Pathway figure: Reduced Tyk2 gene expression in Beta-cells due to natural mutation determines susceptibility to virus-induced diabetes
